Drug group: Intraocular pressure lowering agent
KEGG drug group DG03201

[Class]
  Ophthalmic agent

[Members]
  Dipivefrine
  D02349  Dipivefrin (USAN); Dipivefrine (INN)
  D01017  Dipivefrin hydrochloride (USP); Dipivefrine hydrochloride (JAN)
  Apraclonidine
  D07461  Apraclonidine (INN)
  D01008  Apraclonidine hydrochloride (JAN/USP)  <JP/US>
  Brimonidine
  D07540  Brimonidine (INN)
  D02076  Brimonidine tartrate (JAN/USAN)  <JP/US>
  Pilocarpine
  D00525  Pilocarpine (JAN/USP)
  D02200  Pilocarpine hydrochloride (JP18/USP)  <JP/US>
  D05478  Pilocarpine nitrate (USP)
  D08376  Pilocarpine borate
  D00524  Carbachol (JAN/USP/INN)  <US>
  D01228  Distigmine bromide (JP18/INN)  <JP>
  Ecothiopate
  C06975  Echothiophate
  D02193  Echothiophate iodide (USP); Ecothiopate iodide (JP18/INN)  <US>
  D00667  Demecarium bromide (USP/INN)
  Physostigmine
  D00196  Physostigmine (USP)
  D02418  Physostigmine salicylate (JAN/USP)
  D03826  Physostigmine sulfate (USP)
  D00043  Isoflurophate
  D02750  Aceclidine (USAN/INN)
  Acetylcholine
  C01996  Acetylcholine
  D00999  Acetylcholine chloride (JP18/USP/INN)  <JP/US>
  D10529  Paraoxon
  Acetazolamide
  D00218  Acetazolamide (JP18/USP/INN)  <JP/US>
  D01196  Acetazolamide sodium (JAN)  <JP/US>
  D00518  Dichlorphenamide (USP); Diclofenamide (JAN/INN)  <US>
  Dorzolamide
  D07871  Dorzolamide (INN)
  D00653  Dorzolamide hydrochloride (JP18/USP)  <JP/US>
  D00652  Brinzolamide (JAN/USP/INN)  <JP/US>
  D00655  Methazolamide (JAN/USP/INN)  <US>
  Timolol
  D08600  Timolol (INN)
  D00378  Timolol (USAN)  <US>
  D00603  Timolol maleate (JP18/USP)  <JP/US>
  Betaxolol
  D07526  Betaxolol (INN)
  D00598  Betaxolol hydrochloride (JP18/USP)  <JP/US>
  Levobunolol
  D08115  Levobunolol (INN)
  D01025  Levobunolol hydrochloride (JAN/USP)  <JP/US>
  Metipranolol
  D02374  Metipranolol (USAN/INN)
  D02081  Metipranolol hydrochloride
  Carteolol
  D07624  Carteolol (INN)
  D00599  Carteolol hydrochloride (JP18/USP)  <JP/US>
  Befunolol
  D07496  Befunolol (INN)
  D01512  Befunolol hydrochloride (JAN)
  D01691  Nipradilol (JAN/INN)  <JP>
  Bunazosin
  D07550  Bunazosin (INN)
  D01887  Bunazosin hydrochloride (JP18)  <JP>
  D00356  Latanoprost (JAN/USP/INN)  <JP/US>
  Unoprostone
  D08661  Unoprostone (INN)
  D01452  Isopropyl unoprostone (JAN)  <JP>
  Bimatoprost
  D02724  Bimatoprost (JAN/USAN/INN)  <JP/US>
  D12599  Bimatoprost grenod (USAN)
  D01964  Travoprost (JAN/USP/INN)  <JP/US>
  D06274  Tafluprost (JAN/USAN/INN)  <JP/US>
  D10441  Latanoprostene bunod (USAN/INN)  <US>
  Omidenepag
  D10965  Omidenepag (USAN/INN)
  D10966  Omidenepag isopropyl (JAN)  <JP/US>
  Guanethidine
  D08030  Guanethidine (INN)
  D02237  Guanethidine sulfate (USAN)
  D04382  Guanethidine monosulfate (USP); Guanethidine sulfate (JP18)
  Dapiprazole
  D07775  Dapiprazole (INN)
  D03648  Dapiprazole hydrochloride (USAN)  <US>
  Netarsudil
  D11030  Netarsudil (USAN/INN)
  D11031  Netarsudil mesylate (USAN); Netarsudil mesilate (JAN)  <US>
  D10463  Ripasudil hydrochloride hydrate (JAN/USAN)  <JP>
  D11558  Netarsudil and latanoprost  <US>
  Combination of carbonic anhydrase inhibitor and beta blocker
  D08493  Dorzolamide hydrochloride and timolol maleate (JP18)  <JP/US>
  D10298  Brimonidine tartrate and timolol maleate  <JP/US>
  D10512  Brinzolamide and timolol maleate  <JP>
  D10854  Brinzolamide and brimonidine tartrate  <JP/US>
  Combination of prostaglandin derivative and beta blocker
  D07505  Latanoprost and timolol maleate  <JP>
  D09815  Travoprost and timolol maleate  <JP>
  D10569  Tafluprost and timolol maleate  <JP>
  D10840  Bimatoprost and timolol
  D10804  Carteolol and latanoprost  <JP>
  D12437  Ripasudil hydrochloride and brimonidine tartrate  <JP>
